Clozapine
Cavia porcellus, Comparative Toxicogenomics Database, MeSH D003024

Clozapine binds to protein:
- DRD2 (PMID 6147851)
